phoP regulon
Escherichia coli str. K-12 substr. MG1655, Abasy Atlas

Regulator gene: b1130, DNA-binding transcriptional dual regulator PhoP

Activated targets (44):
- glgA (b3429), glycogen synthase: strong evidence
- glgB (b3432), 1,4-α-glucan branching enzyme: weak evidence
- glgC (b3430), GlgC: weak evidence
- hdeA (b3510), acid-resistance protein, possible chaperone: strong evidence
- rstB (b1609), RstB sensory histidine kinase: strong evidence
- rutC (b1010), predicted aminoacrylate peracid reductase: weak evidence
- rutB (b1011), peroxyureidoacrylate / ureidoacrylate amido hydrolase: weak evidence
- rutA (b1012), pyrimidine oxygenase: weak evidence
- rstA (b1608), RstA transcriptional regulator: strong evidence
- rutF (b1007), flavin reductase: weak evidence
- rutE (b1008), predicted malonic semialdehyde reductase: weak evidence
- purD (b4005), phosphoribosylamine-glycine ligase: weak evidence
- glgX (b3431), glycogen phosphorylase-limit dextrin α-1,6-glucohydrolase: weak evidence
- purH (b4006), AICAR transformylase/IMP cyclohydrolase: weak evidence
- fadL (b2344), long-chain fatty acid outer membrane porin; bacteriophage T2 receptor: weak evidence
- ompT (b0565), outer membrane protease VII (outer membrane protein 3b): weak evidence
- metB (b3939), MetB: weak evidence
- gadW (b3515), GadW DNA-binding transcriptional dual regulator: strong evidence
- mgtS, small protein MgtS: weak evidence
- mgrB (b1826), negative feedback regulator of the PhoQP system: strong evidence
- mgtL (b4702), predicted leader peptide: strong evidence
- nagA (b0677), N-acetylglucosamine-6-phosphate deacetylase: strong evidence
- mgtA (b4242), Mg2+ / Ni2+ transporting ATPase: strong evidence
- borD (b0557), bacteriophage lambda Bor protein homolog: strong evidence
- metL (b3940), MetL: weak evidence
- ygiB (b3037), conserved outer membrane protein: weak evidence
- pagP (b0622), PagP monomer: weak evidence
- gadE (b3512), GadE DNA-binding transcriptional activator: weak evidence
- gadF, ncRNA: weak evidence
- malS (b3571), α-amylase: weak evidence
- cysB (b1275), CysB: weak evidence
- ybjG (b0841), undecaprenyl pyrophosphate phosphatase: weak evidence
- hdeD (b3511), acid-resistance membrane protein: strong evidence
- hdeB (b3509), acid stress chaperone: strong evidence
- b4698, ncRNA: weak evidence
- glgP (b3428), GlgP: strong evidence
- tolC (b3035), TolC monomer: weak evidence
- yhiD (b3508), predicted Mg(2+) transport ATPase: strong evidence
- rutD (b1009), predicted aminoacrylate hydrolase: weak evidence
- hemL (b0154), glutamate-1-semialdehyde aminotransferase: strong evidence
- iraM (b1160), inhibitor of σS proteolysis: strong evidence
- yrbL (b3207), predicted protein: strong evidence
- rutG (b1006), uracil:H+ symporter RutG: weak evidence
- ygiC (b3038), predicted enzyme with ATPase activity: weak evidence

Repressed targets (9):
- ydeP (b1501), acid resistance protein: weak evidence
- acrA (b0463), AcrAB-TolC multidrug efflux system - membrane fusion protein: weak evidence
- clpS (b0881), specificity factor for ClpA-ClpP chaperone-protease complex: weak evidence
- dcuD (b3227), YhcL DcuC transporter: weak evidence
- ydeO (b1499), YdeO DNA-binding transcriptional dual regulator: strong evidence
- treR (b4241), TreR transcriptional repressor: strong evidence
- acrB (b0462), AcrAB-TolC multidrug efflux system - permease subunit: weak evidence
- safA (b1500), two-component system connector protein: strong evidence
- argD (b3359), ArgD: weak evidence

Targets with both effects (3):
- phoQ (b1129), PhoQ sensory histidine kinase: strong evidence
- phoP (b1130), PhoP: strong evidence
- slyB (b1641), outer membrane lipoprotein: strong evidence
